# Pentalen-13-al <=> 1-Deoxypentalenate
KEGG reaction R11315

Equation
Pentalen-13-al <=> 1-Deoxypentalenate

Compounds
  Pentalen-13-al (C19939, C15H22O)
  1-Deoxypentalenate (C20404, C15H22O2)

Substrate-product pairs
  Pentalen-13-al / 1-Deoxypentalenate (RC01500)

Pathways
  Biosynthesis of various antibiotics (map00998)
  Metabolic pathways (map01100)
  Biosynthesis of secondary metabolites (map01110)

Modules
  Pentalenolactone biosynthesis, farnesyl-PP => pentalenolactone (M00819)

Comment
  enzyme not yet characterized
